Text mining of the figure suggests these Homo sapiens genes: RHOG, RAC1, DOCK3, GSK3B, APC
Text mining of the figure suggests these Mus musculus genes: Rhog, Rac1, Dock3, Apc

Caption: The Dock3 signalling pathways in optic nerve regeneration. Reproduced from Namekata et al., Prog. Retin. Eye Res. 2014, 43, 1–16, ref. []. In the RhoG-Elmo pathway, Dock3 is recruited to the plasma membrane by the formation of a RhoG-Elmo-Dock3 complex, leading to translocation of WAVE and Rac1 activation. This signalling pathway stimulates actin dynamics (left); In the TrkB-Fyn pathway, Dock3 promotes both actin dynamics and microtubule dynamics. Recruitment of Dock3 to the plasma membrane by BDNF stimulation induces activation of Rac1/WAVE signalling and promotes actin dynamics (middle); GSK-3β is translocated to the plasma membrane by Dock3, where it is inactivated, leading to stimulation of microtubule dynamics via CRMP-2 and APC (right).
Paper: Neuroprotection, Growth Factors and BDNF-TrkB Signalling in Retinal Degeneration. Atsuko Kimura, et al. Int J Mol Sci. 2016 Sep;17(9):1584. PMC5037849, F2
Pathway figure: Dock3 signalling pathways in optic nerve regeneration
